Polr2k (MGI:MGI:102725)
Organism: Mus musculus
Type: Gene Ontology causal activity model

Annotated activities:
- Polr2k acts causally upstream of or within transcription by RNA polymerase II [direct assay: PMID 8329119]